EC 3.2.1.14: chitinase (BRENDA) (part 15 of 18)
Reaction: Random hydrolysis of N-acetyl-beta-D-glucosaminide (1->4)-beta-linkages in chitin and chitodextrins

Akond, M.A.; Matsuda, Y.; Ishimaru, T.; Iwai, K.; Saito, A.; Kato, A.; Tanaka, S.; Kobayashi, J.; Koga, D. Characterization of a yam class IV chitinase produced by recombinant Pichia pastoris X-33 (2014), Biosci. Biotechnol. Biochem., 78, 222-230.
Organisms: Dioscorea polystachya
Protein: Q852P9
Natural substrates and products: chitin + H2O -> ?
Substrates and products: glycol chitin + H2O -> ?
KM: 0.233 mg/ml at pH 8.0, 32°C, substrate glycol chitin, recombinant enzyme
kcat: 0.2 s-1 for glycol chitin (pH 8.0, 32°C, recombinant enzyme)
Specific activity: 6.23 µmol/min/mg (purified recombinant enzyme, pH 8.0, 32°C, substrate glycolchitin)
Function: evolution (the enzyme belongs to the glycosyl hydrolase family GH 19); physiological function (recombinant Pichia pastoris-produced chitinase shows strong lytic activity against Fusarium oxysporum and Phytophthora nicotianae)
Localisation: extracellular
Post-translational modification: glycoprotein (deglycosylation by endoglycosidase H)
Subunits: x * 32000, recombinant deglycosylated enzyme, SDS-PAGE
Molecular weight: 32000 Da (x * 32000, recombinant deglycosylated enzyme, SDS-PAGE)
pH optimum: 5 (main larger peak); 8 (second smaller peak)
pH range: 3-12 (activity range, profile overview)
Temperature optimum: 70 °C
pH stability: 3-12 (purified native deglycosylated enzyme, 32°C, completely stable)
Thermal stability: 40 °C (purified native deglycosylated enzyme, pH 8.0, 15 min, completely stable); 60 °C (purified native deglycosylated enzyme, pH 8.0, 15 min, over 90% activity remaining); 70 °C (purified native deglycosylated enzyme, pH 8.0, 15 min, over 60% activity remaining); 75 °C (purified native deglycosylated enzyme, pH 8.0, 15 min, 10% activity remaining)
Cloning: cloning in Escherichia coli strain JM109, removal of the C-terminal VTS of 24 bp and replacement of the N-terminal signal sequence of yam chitinase with alpha-factor of the expression vector pPICZalphaA, recombinant expression in Pichia pastoris strain X-33 an secretion to the culture medium
Purification: recombinant extracellular enzyme 10fold from Pichia pastoris culture supernatant by several different steps of anion exchange chromatography and gel filtration
Names used: class IV chitinase

Itoh, T.; Sugimoto, I.; Hibi, T.; Suzuki, F.; Matsuo, K.; Fujii, Y.; Taketo, A.; Kimoto, H. Overexpression, purification, and characterization of Paenibacillus cell surface-expressed chitinase ChiW with two catalytic domains (2014), Biosci. Biotechnol. Biochem., 78, 624-634.
Organisms: Paenibacillus sp.
Protein: chiW (K7ZLW6) (produces several different chitinases)
Natural substrates and products: chitin + H2O -> (not stated)
Substrates and products: 4-nitrophenyl N,N'-diacetylchitobiose + H2O synthetic substrate; products: 4-nitrophenol + N,N'-diacetylchitobiose; chitin + H2O -> (not stated); chitin + H2O insoluble, powdered chitin and colloidal chitin, and chitin nanofiber; products: N,N'-diacetylchitobiose + ? final product; ethylene glycol chitin + H2O -> (not stated); thin layer chromatography analysis of the reaction products, substrate specificity, overview. No activity with glycol chitosan; products: (not stated)
Metals and ions: no effect by 5 mM Mn2+
Inhibitors (-): 2-mercaptoethanol 15% inhibition; 4-nitrophenyl N,N'-diacetylchitobiose substrate inhibition at the first catalytic domain with E691; 4-O-N-acetyl-beta-D-glucosaminyl-N-acetyl-D-glucosamine 21% inhibition; Ca2+ 12% inhibition at 5 mM; Co2+ 9% inhibition at 5 mM; Cu2+ 28% inhibition at 5 mM; D-glucose 18% inhibition; DTT 21% inhibition; EDTA 17% inhibition; Fe3+ 59% inhibition at 5 mM; glutathione GSH, 6% inhibition; Mg2+ 20% inhibition at 5 mM; N-acetyl-D-glucosamine 24% inhibition
Function: evolution the enzyme is a typical glycoside hydrolase family 18 chitinase; Glu691 and Glu1177 in the two GH-18 domains are catalytic residues, two catalytic domains act synergistically to degrade chitin. The reaction mechanism of ChiW is suggested to be similar to the mechanism of GH-18 chitinases, in which one glutamate residue functions as a general acid/base catalyst and a GlcNAc C-2 acetamide group of the chitin substrate at subsite -1 carries out a nucleophilic attack on the GlcNAc C-1 carbon atom generating an oxazoline ion intermediate. Other important residues of the chitinase subfamily A enzymes for saccharide binding and catalytic reaction are also highly conserved in the ChiW GH-18 domains: Trp568 (Trp1055), Trp905 (Trp1396), Trp652 (Trp1138), and Trp772 (Trp1258) for saccharide binding, Tyr766 (Tyr1252), Asp687 (Asp1173), and Asp689 (Asp1175) for the catalytic reaction
Localisation: cell surface
Variants: E1177Q site-directed mutagenesis, the mutant shows reduced activity compared to the wild-type enzyme; E691/E1177Q site-directed mutagenesis, inactive mutant; E691Q site-directed mutagenesis, the mutant shows reduced activity compared to the wild-type enzyme
Subunits: monomer 1 * 150000, about, chitinase ChiW, sequence calculation, 1 * 130000, recombinant truncated His-tagged enzyme, specifically cleaved between Asn282 and Ser283 during the purification step, the resulting two polypeptide fragments were non-covalently bound, SDS-PAGE; More the enzyme contains an anchoring domains in the N-terminus and two catalytic domains at the C-terminal region, presence of a beta-stranded-rich structure in the N-terminus
Molecular weight: 130000 recombinant truncated His-tagged enzyme, gel filtration; 150000 1 * 150000, about, chitinase ChiW, sequence calculation, 1 * 130000, recombinant truncated His-tagged enzyme, specifically cleaved between Asn282 and Ser283 during the purification step, the resulting two polypeptide fragments were non-covalently bound, SDS-PAGE
Temperature optimum: 50
Cloning: gene ChiW-SLHd, DNA and amino acid sequence determination and analysis, phylogenetic analysis, N-terminally His-tagged enzyme, the enzyme's N-terminus lacks the signal peptide and SLH domains , overexpression of active enzyme ChiW and mutants in Escherichia coli strain BL21
Purification: recombinant soluble His-tagged enzyme ChiW, lacking the the signal peptide and SLH domains in the N-terminus, 1.6fold from Escherichia coli strain BL21 to homogeneity by nickel affinity and anion exchange chromatography
Names used: ChiW
KM (mM): modified Michaelis-Menten kinetic with substrate inhibition; 0.14 4-nitrophenyl N,N'-diacetylchitobiose recombinant enzyme, pH 5.5, 37°C
Specific activity (µmol/min/mg): 0.71 purified recombinant enzyme, pH 5.5, 37°C, substrate 4-nitrophenyl-N,N'-diacetyl-D-chitobiose
Temperature Range [°C]: 20 70 activity range, profile overview
Temperature Stability [°C]: 40 purified recombinant enzyme, stable up to; 55 purified recombinant enzyme, 50% activity remaining
kcat (1/s): 0.99 4-nitrophenyl N,N'-diacetylchitobiose recombinant enzyme, pH 5.5, 37°C
pH Optimum: 5.5 assay at
pH Range: 4.5 8.5 activity range, profile overview
Ki (mM): 0.089 4-nitrophenyl N,N'-diacetylchitobiose recombinant enzyme, pH 5.5, 37°C

Ishisaki, K.; Arai, S.; Hamada, T.; Honda, Y. Biochemical characterization of a recombinant plant class III chitinase from the pitcher of the carnivorous plant Nepenthes alata (2012), Carbohydr. Res., 361, 170-174.
Organisms: Nepenthes alata
Natural substrates and products: chitin + H2O -> ? (chitinase catalyzes the hydrolysis of a beta-1,4 glycosidic bond in chitin which is a linear polysaccharide of N-acetyl-beta-D-glucosamine)
Substrates and products: chitohexaose + H2O -> chitotetraose + chitobiose (the enzyme hydrolyzed the fourth glycosidic linkage from the non-reducing end of (GlcNAc)6); chitopentaose + H2O -> chitotetraose + N-acetyl-beta-D-glucosamine; colloidal chitin + H2O -> ?; ethlene glycol chitin + H2O -> ?; the enzyme is a a retaining enzyme. No activity with chitotetraose. Anomeric forms of the reaction products
KM: Michaelis-Menten kinetics, 1.49 mg/ml ethlene glycol chitin at pH 3.9, 37°C, and 1.25 mg/ml chitohexaose at pH 3.9, 37°C
kcat: 0.1 s-1 for ethlene glycol chitin (pH 3.9, 37°C); 0.68 s-1 for chitohexaose (pH 3.9, 37°C)
Function: evolution (the enzyme belongs to the glycosyl hydrolase family GH18); physiological function (plant chitinases are considered to be pathogen related proteins used to defend against invasions such as external fungi and insects attacks, that contain chitins)
Source tissue: pitcher
pH optimum: 3.9
pH range: 3.6-6.9 (high activity within this range)
Temperature optimum: 65 °C
Cloning: recombinant expression of His6-tagged enzyme in Escherichia coli strain BL21(DE3)
Purification: recombinant His6-tagged enzyme from Escherichia coli strain BL21(DE3) by nickel affinity and anion exchange chromatography
Names used: NaCHIT3; plant class III chitinase

Duivenvoorden, B.A.; Ghauharali, K.; Scheij, S.; Boot, R.G.; Aerts, J.M.; van der Marel, G.A.; Overkleeft, H.S.; Codee, J.D. Design and synthesis of 4-O-alkyl-chitobiosyl-4-methylumbelliferone as human chitinase fluorogenic substrates (2014), Carbohydr. Res., 399, 26-37.
Organisms: Homo sapiens
Substrates and products: 2-acetamido-2-deoxy-4-O-(2-acetamido-2-deoxy-4-O-methyl-beta-D-glucopyranosyl)-1-O-4-methylumbelliferyl-beta-D-glucopyranoside + H2O -> ?; 2-acetamido-2-deoxy-4-O-(2-acetamido-4-O-cyclohexylmethyl-2-deoxy-beta-D-glucopyranosyl)-1-O-4-methylumbelliferyl-beta-D-glucopyranoside + H2O -> ?; 2-acetamido-2-deoxy-4-O-(2-deoxy-2-acetamido-4-O-isopropyl-beta-D-glucopyranosyl)-1-O-4-methylumbelliferyl-beta-D-glucopyranoside + H2O -> ?; synthesis of three fluorogenic chitobiosyl derivatives, modified at the non-reducing 4'-OH with, either a methyl, an isopropyl or a cyclohexylmethyl substituent, overview. The 4'-capped 4-methylumbelliferyl chitobiosides are hydrolysed, unmodified chitobiosyl-4-methylumbelliferone undergoes transglycosylation. No activity with N-acetylglucosaminyl-4-methylumbelliferone
KM: Michaelis-Menten kinetics
Localisation: extracellular
Source tissue: macrophage (the enzyme is expressed and secreted in high quantities by lipid-laden tissue macrophages in Gaucher patients)
pH optimum: 4-5.2 (assay at, substrate-dependent)
Temperature optimum: 37 °C (assay at)
Cloning: enzyme expression in BHK cells and secretion to the culture medium
Purification: recombinant enzyme from BHK cell culture supernatant by ultrafiltration and concanavalin A affinity chromatography
Names used: CHIT1; chitotriosidase

Meena, S.; Gothwal, R.K.; Krishna Mohan, M.; Ghosh, P. Production and purification of a hyperthermostable chitinase from Brevibacillus formosus BISR-1 isolated from the Great Indian Desert soils (2014), Extremophiles, 18, 451-462.
Organisms: Brevibacillus formosus, Brevibacillus formosus BISR-1
Protein: isolated from the Great Indian Desert soils [Brevibacillus formosus, Brevibacillus formosus BISR-1]
Natural substrates and products: chitin + H2O -> ? [Brevibacillus formosus, Brevibacillus formosus BISR-1]
Specific activity: 203 U/ml, pH 7.0, 37°C, optimized enzyme production conditions [Brevibacillus formosus]; 94.21 µmol/min/mg (purified enzyme, pH 7.0, 37°C) [Brevibacillus formosus]
Localisation: extracellular (the enzyme is secreted) [Brevibacillus formosus]
Source tissue: high level enzyme expression in strain BISR-1, optimized conditions with medium containing chitin 2.0 g/l, malt extract 1.5 g/l, glycerol 1.0 g/l, ammonium nitrate 0.3%, T-20 0.1%, pH 7.0, 37°C, optimization process, detailed overview. Temperature growth limit is 50°C, sharp decrase in enzyme activity at 45°C. Effects of surfactants on enzyme production, overview [Brevibacillus formosus]
Subunits: x * 37600 [Brevibacillus formosus]
Molecular weight: 37600 Da (x * 37600) [Brevibacillus formosus]
pH optimum: 5 [Brevibacillus formosus]
pH range: 3-10 (activity range) [Brevibacillus formosus]
Temperature optimum: 55 °C [Brevibacillus formosus]
Temperature range: 35-100 °C (activity range) [Brevibacillus formosus]
pH stability: 4-10 (the purified enzyme retains over 65% residual activity in this range) [Brevibacillus formosus]
Thermal stability: 80 °C (purified native enzyme, 60% activity remaining after 72 h) [Brevibacillus formosus]; 90 °C (purified native enzyme, half-life is 72 h) [Brevibacillus formosus]; 100 °C (purified native enzyme, half-life is 5 h) [Brevibacillus formosus]
Purification: native extracellular enzyme 6.1fold from culture supernatant by ultrafiltration, ammonium sulfate fractionation, and adsorption chromatography [Brevibacillus formosus]

Vincenzi, S.; Bierma, J.; Wickramasekara, S.I.; Curioni, A.; Gazzola, D.; Bakalinsky, A.T. Characterization of a grape class IV chitinase (2014), J. Agric. Food Chem., 62, 5660-5668.
Organisms: Vitis vinifera, Vitis vinifera Manzoni Bianco
Protein: Chi4D (Q7XAU6) (gene VvChi4D) [Vitis vinifera, Vitis vinifera Manzoni Bianco]
Natural substrates and products: chitin + H2O -> N,N'-diacetylchitobiose + ? (chitinases are glycosyl hydrolases that catalyze the degradation of chitin, a beta-1,4-linked polymer of N-acetylglucosamine) [Vitis vinifera, Vitis vinifera Manzoni Bianco]; N-acetylglucosamine oligomers + H2O -> N-acetylglucosamine [Vitis vinifera]
Substrates and products: chitin + H2O -> ? (crab shell chitin) [Vitis vinifera, Vitis vinifera Manzoni Bianco]; chitohexaose + H2O -> 2 N-acetylglucosamine + 2 N,N'-diacetylchitobiose (reaction via trimer formation) [Vitis vinifera]; chitopentaose + H2O -> N-acetylglucosamine + 2 N,N'-diacetylchitobiose (reaction via trimer formation) [Vitis vinifera]; colloidal chitin + H2O -> N,N'-diacetylchitobiose + ? (product: the molecule is not further processed, absence of 1,4-beta-N-acetylglucosaminidase activity) [Vitis vinifera, Vitis vinifera Manzoni Bianco]; type IV enzyme exhibits both endo- and exochitinase activities, absence of 1,4-beta-N-acetylglucosaminidase activity [Vitis vinifera, Vitis vinifera Manzoni Bianco]; N,N',N'',N'''-tetraacetylchitotetraose + H2O -> 2 N-acetylglucosamine + N,N'-diacetylchitobiose (reaction via trimer formation) [Vitis vinifera]; N,N',N''-triacetylchitotriose + H2O -> N-acetyl-D-glucosamine + N,N'-diacetylchitobiose [Vitis vinifera, Vitis vinifera Manzoni Bianco]
Function: evolution (the enzyme belongs to carbohydrate-binding module family 18 and glycoside hydrolase family GH19. Possibly the two proteins class IV chitinase and class IV endochitinase, UniProt IDs Q7XAU6 and O24530, are allelic variants encoded by the same gene) [Vitis vinifera]; at a concentration and pH expected in ripe grapes, no inhibition of wine yeast growth by the chitinase is observed [Vitis vinifera]
Source tissue: fruit (grape juice, type IV grape chitinase) [Vitis vinifera]
Subunits: x * 31000, SDS-PAGE [Vitis vinifera]; tryptic peptide mapping and mass spectrometric analysis [Vitis vinifera]
Molecular weight: 31000 Da (x * 31000, SDS-PAGE) [Vitis vinifera]
pH optimum: 6 [Vitis vinifera]
pH range: 5-6.5 (narrow pH spectrum, sharp decrease in activity below and above) [Vitis vinifera]
Temperature optimum: 30 °C [Vitis vinifera]
Temperature range: 10-60 °C (activity range, at above 50°C, activity decreases drastically, profile overview) [Vitis vinifera]
Thermal stability: 60 °C (Tm at pH 4.0) [Vitis vinifera]; 70 °C (purified enzyme, pH 6.0, 1 h, 30% activity remaining) [Vitis vinifera]
Cloning: gene VvChi4D, DNA and amino acid sequence determination and analysis [Vitis vinifera]
Purification: native enzyme from filtered grape juice in a procedure including cation exchange chromatography and dialysis [Vitis vinifera]
Names used: class IV chitinase [Vitis vinifera]

Arimori, T.; Kawamoto, N.; Shinya, S.; Okazaki, N.; Nakazawa, M.; Miyatake, K.; Fukamizo, T.; Ueda, M.; Tamada, T. Crystal structures of the catalytic domain of a novel glycohydrolase family 23 chitinase from Ralstonia sp. A-471 reveals a unique arrangement of the catalytic residues for inverting chitin hydrolysis (2013), J. Biol. Chem., 288, 18696-18706.
Organisms: Ralstonia sp., Ralstonia sp. A-471
Protein: B7XCV4 [Ralstonia sp., Ralstonia sp. A-471]
Natural substrates and products: chitin + H2O -> ? [Ralstonia sp., Ralstonia sp. A-471]
Substrates and products: identification of five substrate-binding subsites in the enzyme based on crystal structures, enzyme binding specificity, NMR spectroscopy analysis: two ligands, chitobiose and a peptide-glycan fragment, N-acetylglucosaminyl-(beta-1,4)-N-acetylmuramyl-L-alanyl-D-isoglutamine are used for NMR titration experiments: The mutant enzymes except Glu162 mutants E162A, E162Q, E162D, and E162N do not hydrolyze the N-acetyl-beta-D-glucosamine oligomers at all [Ralstonia sp., Ralstonia sp. A-471]; N,N',N'',N''',N'''',N'''''-hexaacetylchitohexaose + H2O -> ? [Ralstonia sp., Ralstonia sp. A-471]; N,N',N'',N''',N''''-pentaacetylchitopentaose + H2O -> ? [Ralstonia sp., Ralstonia sp. A-471]; N,N',N'',N'''-tetraacetylchitotetraose + H2O -> N-acetyl-D-glucosamine + N,N'-diacetylchitobiose + N,N',N''-triacetylchitotriose (because the products (N-acetyl-beta-D-glucosamine)3 and N-acetyl-beta-D-glucosamine are rich in alpha- and beta-forms, respectively, (N-acetyl-beta-D-glucosamine)4 is supposed to bind to -2, -1, +1, and +2 subsites and -3, -2, -1, and +1 subsites) [Ralstonia sp.]; N,N',N''-triacetylchitotriose + H2O -> N,N'-diacetylchitobiose + N-acetyl-D-glucosamine (the rate of beta-(N-acetyl-beta-D-glucosamine)3 hydrolysis is higher than that of alpha-(N-acetyl-beta-D-glucosamine)3. Because enzyme Ra-ChiC is an inverting enzyme, chitotriose is supposed to bind predominantly to -2, -1, and +1 subsites; product: the products (N-acetyl-beta-D-glucosamine)2 and N-acetyl-beta-D-glucosamine are rich in alpha- and beta-forms, respectively) [Ralstonia sp., Ralstonia sp. A-471]
Metals and ions: the enzymatic activity is barely affected by metal ions, except for Hg+ [Ralstonia sp.]
Inhibitors (-): Hg+ [Ralstonia sp.]
KM: steady-state kinetics of the enzymatic reaction toward glycol chitin do not afford accurate values of kcat and Km for the mutant enzymes, except for Glu162 mutants, because of their low activity [Ralstonia sp.]
Specific activity: 16600 µmol/min/mg (substrate chitotriose, pH 6.0, 40°C, wild-type enzyme) [Ralstonia sp.]; 31600 µmol/min/mg (substrate chitotetraose, pH 6.0, 40°C, wild-type enzyme) [Ralstonia sp.]; 52600 µmol/min/mg (substrates chitopentaose and chitohexaose, pH 6.0, 40°C, wild-type enzyme) [Ralstonia sp.]
Function: evolution (the enzyme belongs to the glycosyl hydrolase family GH23, that also includes goose-type (G-type) lysozymes, peptidoglycan lyases, and peptidoglycan lytic transglycosylases. It has a catalytic domain sequence similar to goose-type (G-type) lysozymes, the unique arrangement of the catalytic residues makes a clear contrast to the other GH23 members and also to inverting GH19 chitinases. Enzyme Ra-ChiC produces alpha-anomers by hydrolyzing beta-1,4-glycosidic linkages, indicating that the enzyme is an inverter like GH family 19 chitinases) [Ralstonia sp.]; structure-function analysis, highly conserved Glu141 acts as a catalytic acid, and Asp226 located at the roof of the tunnel activates a water molecule as a catalytic base, Asp226 is critical for catalysis [Ralstonia sp.]
Variants: D226A (site-directed mutagenesis, the catalytic site mutant, almost inactive) [Ralstonia sp.]; D226N (site-directed mutagenesis, the catalytic site mutant, almost inactive) [Ralstonia sp.]; E141A (site-directed mutagenesis, the catalytic site mutant, almost inactive) [Ralstonia sp.]; E141D (site-directed mutagenesis, the catalytic site mutant, almost inactive) [Ralstonia sp.]; E141N (site-directed mutagenesis, the catalytic site mutant, almost inactive) [Ralstonia sp.]; E141Q (site-directed mutagenesis, the catalytic site mutant, almost inactive) [Ralstonia sp.]; E162A (site-directed mutagenesis, the mutant shows 70.0% reduced specific activity compared to the wild-type enzyme) [Ralstonia sp.]; E162D (site-directed mutagenesis, the mutant shows 153.6% increased specific activity compared to the wild-type enzyme) [Ralstonia sp.]; E162N (site-directed mutagenesis, the mutant shows 77.8% reduced specific activity compared to the wild-type enzyme) [Ralstonia sp.]; E162Q (site-directed mutagenesis, the mutant shows 83.8% reduced specific activity compared to the wild-type enzyme) [Ralstonia sp.]
pH optimum: 6 (assay at) [Ralstonia sp.]
Temperature optimum: 40 °C (assay at) [Ralstonia sp.]
Thermal stability: 50 °C (stable up to) [Ralstonia sp.]
Crystal structure: purified wild-type enzyme and mutants E141Q and E162Q, hanging-drop vapor diffusion method, mixing of 4.5-6.5 mg/ml protein with reservoir solution, crystals of E141Q and E162Q mutants are obtained by the micro-seeding method using wild-type crystals as a seed, ligand-bound forms are obtained by the soaking method, 20°C, X-ray diffraction structure determination and analysis at 1.9-2.15 A resolution [Ralstonia sp.]
Names used: chitinase C [Ralstonia sp.]; Ra-ChiC [Ralstonia sp.]

Kang, Y.; Kim, H.; Choi, H.T. Biochemical characterization of chitinase 2 expressed during the autolytic phase of the inky cap, Coprinellus congregatus (2013), J. Microbiol., 51, 189-193.
Organisms: Coprinellus congregatus
Protein: H9CWQ0 (gene chi2)
Substrates and products: 4-nitrophenyl N,N'-diacetyl-beta-D-chitobioside + H2O -> 4-nitrophenol + N,N'-diacetyl-beta-D-chitobiose
KM: 0.175 mM for 4-nitrophenyl N,N'-diacetyl-beta-D-chitobioside (pH 4.0, 35°C, recombinant enzyme)
Function: evolution (chitinase 2 ia a chitinase family 18 enzyme)
Source tissue: the enzyme is expressed most at the mature mushroom stage when the mushroom tissues entered the autolytic process, no expression in hyphae; primordium (lower expression level)
Subunits: x * 68000, recombinant enzyme
Molecular weight: 68000 Da (x * 68000, recombinant enzyme)
pH optimum: 4 (broad optimum, recombinant enzyme)
pH range: 3-8 (activity range with high activity, profile overview)
Temperature optimum: 35 °C (recombinant enzyme)
Temperature range: 5-45 °C (activity range, profile overview)
Cloning: gene chi2, DNA and amino acid sequence determination and analysis, recombinant expression in Pichia pastoris strain GS115
Names used: CHI2; Chi2 enzyme; chitinase 2

Park, J.N.; Han, C.P.; Lee, D.J.; Cheon, S.A.; Kang, H.A. Functional characterization of extracellular chitinase encoded by the YlCTS1 gene in a dimorphic yeast Yarrowia lipolytica (2014), J. Microbiol., 52, 284-291.
Organisms: Yarrowia lipolytica
Protein: gene YlCTS1
Natural substrates and products: chitin + H2O -> ?
Substrates and products: 4-methylumbelliferyl beta-D-N,N',N''-triacetylchitotrioside + H2O -> 4-methylumbelliferol + beta-D-N,N',N''-triacetylchitotriose
Function: evolution (the enzyme is a glycoside hydrolase family 18 chitinase); malfunction (isozyme YlCts1p deletion results in remarkably reduced extracellular endochitinase activity in the culture supernatant of Yersinia lipolytica and enhanced cell aggregation); isozyme YlCts1p contains an N-terminal secretion signal peptide, a long C-terminal Ser/Thr-rich domain, and a chitin-binding domain; physiological function (chitinase cleaves the beta-1,4-linkage between N-acetyl-D-glucosamine residues in the linear homopolymer chitin, which is an essential component of yeast and fungal cell walls)
Localisation: extracellular (the enzyme is a secreted glycoprotein modified with intensive O-mannosylation)
Post-translational modification: glycoprotein (the isozyme YlCts1p is modified only by O-mannosylation without N-glycosylation, deglycosylation by jack bean alpha-mannosidase digestion but not by PNGase F treatment)
pH optimum: 5 (assay at)
Temperature optimum: 28 °C (assay at)
Cloning: gene YlCTS1, DNA and amino acid sequence determination, analysis and comparison
Application: analysis (isozyme YlCts1p can be used as a good model for studying O-glycosylation in the dimorphic yeast Yersinia lipolytica)
Names used: endochitinase; YlCts1p

Youssef, A.; El-Sherif, M.; Hassan, M.; Hassan, H.; El-Aassar, S. Purification and properties of chitinase enzyme produced by Bacillus licheniformis (2013), J. Pure Appl. Microbiol., 7, 179-188.
Organisms: Bacillus licheniformis
Natural substrates and products: chitin + H2O -> ?
Substrates and products: chitin + H2O -> ? (optimal substrate concentration is 0.6 mg and 0.4 mg enzyme per reaction mixture)
Variants: evaluation of immobilization of the purified enzyme, best material is carboxymethyl cellulose, enzyme activity is reduced compared to the free enzyme, overview
pH optimum: 7
Temperature optimum: 37 °C
Purification: native enzyme from culture supernatant by ammonium sulfate fractionation, and acetone and ethanol precipitations, followed by gel filtration
Application: agriculture (the enzyme is a good candidate for application in bio-control of fungal phytopathogens); biotechnology (the enzyme is a good candidate for application in the production of protoplasts of algal cells); environmental protection (the enzyme is a good candidate for application in bioremedation of chitin wastes); the enzyme is a good candidate for application in different biotechnological fields

Lomada, D.; Nuthakki, S.; Narayana, J.; Venkateswerlu, G. Purification and characterization of a unique chitinase from a Malbranchea chrysosporioidea isolated from chitin rich soil (2014), J. Pure Appl. Microbiol., 8, 497-504.
Organisms: Malbranchea chrysosporioidea
Protein: isolated from chitin rich soil of Andhra Pradesh, India
Natural substrates and products: chitin + H2O -> chitobiose + ?
Substrates and products: glycol chitin + H2O -> ?; the enzyme exhibits exochitinase and beta-N-acetyl hexosaminidase activities releasing chitobiose and N-acetylglucosamine as end products, respectively
Metals and ions: Cd2+ (activates)
Inhibitors (-): As3+; Co2+; Zn2+
Localisation: extracellular
Subunits: x * 100000, SDS-PAGE
Molecular weight: 100000 Da (x * 100000, SDS-PAGE)
pH optimum: 9
Temperature optimum: 37 °C
pI: 8.45
Purification: native extracellular enzyme from culture supernatant

Meszaros, P.; Rybansky, L.; Hauptvogel, P.; Kuna, R.; Libantova, J.; Moravcikova, J.; Pirselova, B.; Tirpakova, A.; Matusikova, I. Cultivar-specific kinetics of chitinase induction in soybean roots during exposure to arsenic (2013), Mol. Biol. Rep., 40, 2127-2138.
Organisms: Glycine max
Protein: 14 different cultivars
Expression: up-regulated (enzyme induction in roots by arsenic, cultivar-specific kinetics of chitinase induction, overview)
Source tissue: root
Application: environmental protection (the enzyme is efficient in defense against metal(oid) pollution in environment. The timing of induced responses is likely to be important)

Kim, H.J.; Choi, H.S.; Yang, S.Y.; Kim, I.S.; Yamaguchi, T.; Sohng, J.K.; Park, S.K.; Kim, J.C.; Lee, C.H.; Gardener, B.M.; Kim, Y.C. Both extracellular chitinase and a new cyclic lipopeptide, chromobactomycin, contribute to the biocontrol activity of Chromobacterium sp. C61 (2014), Mol. Plant Pathol., 15, 122-132.
Organisms: Chromobacterium sp., Chromobacterium sp. C61
Protein: gene chi54 [Chromobacterium sp., Chromobacterium sp. C61]
Function: malfunction (insertional inactivation of a chi54 locus in mutant C61Chi54M abolishes growth on chitin as a sole carbon source, enzyme activity is not detected) [Chromobacterium sp.]; physiological function (strain C61 displays antifungal activities in vitro. Purified chitinase inhibits spore germination of multiple pathogens. Culture filtrates of the wild-type Chromobacterium sp. C61 and the mutant C61Chi54TS, that has a higer activity than the wild-type, both produce significant in planta biocontrol activity against rice blast, tomato leaf blight and wheat leaf rust. The enzyme expression might be under under quorum sensing control) [Chromobacterium sp.]
Expression: up-regulated (the enzyme expression is induced by chitin addition and might be under under quorum sensing control) [Chromobacterium sp.]
Localisation: extracellular [Chromobacterium sp.]
Variants: insertional inactivation of a chi54 locus in mutant C61Chi54M abolishes growth on chitin as a sole carbon source, enzyme activity is not detected [Chromobacterium sp.]; T218S (site-directed mutagenesis, the mutant enzyme C61Chi54TS is more active C61Chi54TS than the wild-type enzyme) [Chromobacterium sp.]
Cloning: gene chi54 [Chromobacterium sp.]
Application: analysis (strain C61 displays antifungal activities in vitro and is used successfully for the biocontrol of plant diseases under field conditions) [Chromobacterium sp.]

Meszaros, P.; Rybansky, L.; Spiess, N.; Socha, P.; Kuna, R.; Libantova, J.; Moravcikova, J.; Pirselova, B.; Hauptvogel, P.; Matusikova, I. Plant chitinase responses to different metal-type stresses reveal specificity (2014), Plant Cell Rep., 33, 1789-1799.
Organisms: Glycine max
Protein: several different cultuvars, e.g. metal-tolerant cv. Chernyatka and the metal-sensitive cv. Kyivska 98
Metals and ions: chitinases in Glycine max roots specifically respond to different metal types, such as cadmium, arsenic and aluminum, and reveal a polymorphism that coincides with sensitivity to metal toxicity, overview
Function: evolution (evolutionary adaptation of soybean to environmental cues, i.e. metal toxicity stress); metabolism (activities of the individual chitinases are dependent on the metal type as well as the cultivar pointing to their more complex role in plant defense during this type of stress); chitinases in Glycine max roots specifically respond to different metal types and reveal a polymorphism that coincides with sensitivity to metal toxicity
Expression: chitinases in Glycine max roots specifically respond to different metal types and reveal a polymorphism that coincides with sensitivity to metal toxicity
Source tissue: root

Yu, P.; Xu, M. Enhancing the enzymatic activity of the endochitinase by the directed evolution and its enzymatic property evaluation (2012), Process Biochem., 47, 1089-1094.
Organisms: Trichoderma viride, Trichoderma viride MECH
Substrates and products: 4-nitrophenyl N-acetyl-beta-D-glucosamine + H2O -> 4-nitrophenol + N-acetyl-beta-D-glucosamine [Trichoderma viride, Trichoderma viride MECH]
Metals and ions: Ba2+ (activates at 0.5-2 mM) [Trichoderma viride]; Ca2+ (activates slightly at 2 mM) [Trichoderma viride]; Mg2+ (activates at 0.5-2 mM) [Trichoderma viride]; Mn2+ (activates at 0.5-2 mM) [Trichoderma viride]; poor effects by Na+ and K+ at 0.5-2 mM [Trichoderma viride]
Inhibitors (-): Co2+ (inhibits at 13% at 0.5 mM, 14% at 2 mM) [Trichoderma viride]; Cu2+ (inhibits at 12% at 0.5 mM, 25% at 2 mM) [Trichoderma viride]; Zn2+ (inhibits at 18% at 0.5 mM, 21% at 2 mM) [Trichoderma viride]
KM: 0.25 mM for 4-nitrophenyl N-acetyl-beta-D-glucosamine (mutant enzyme, pH 7.0, 37°C) [Trichoderma viride]; 0.54 mM for 4-nitrophenyl N-acetyl-beta-D-glucosamine (wild-type enzyme, pH 7.0, 37°C) [Trichoderma viride]
Variants: Y185F/S226P (site-directed mutagenesis) [Trichoderma viride]
Subunits: x * 46000, SDS-PAGE [Trichoderma viride]
Molecular weight: 46000 Da (x * 46000, SDS-PAGE) [Trichoderma viride]
pH optimum: 7.5 (wild-type and mutant enzymes) [Trichoderma viride]
pH range: 3-8 (activity range, wild-type and mutant enzymes, profile overview) [Trichoderma viride]
Temperature optimum: 50 °C (wild-type and mutant enzymes) [Trichoderma viride]
Temperature range: 20-70 °C (activity range, wild-type and mutant enzymes, profile overview) [Trichoderma viride]
pH stability: 4-8 (37°C, the purified wild-type enzyme shows over 80% activity within this range, the purified mutant shows over 90% activity) [Trichoderma viride]
Thermal stability: 20-50 °C (pH 7.0, 10 min, purified mutant enzyme, stable at, over 90% activity within this range) [Trichoderma viride]; 20-70 °C (pH 7.0, 10 min, purified wild-type enzyme, stable at, over 90% activity within this range) [Trichoderma viride]; 80 °C (pH 7.0, 10 min, purified mutant enzyme, loss of 50% activity) [Trichoderma viride]
Cloning: DNA and amino acid sequence determination and analysis, expression of wild-type and mutant enzymes in Escherichia coli strain BL21(DE3) [Trichoderma viride]
Purification: mutant enzyme 9.7fold from Escherichia coli by ammonium sulfate precipitation, anion exchange chromatography, concentration by PEG 20000, and gel filtration [Trichoderma viride]
Names used: Ech42 [Trichoderma viride]; endochitinase [Trichoderma viride]